sn-3-O-phytanylglycerol 1-phosphate + 4 A = sn-3-O-(geranylgeranyl)glycerol 1-phosphate + 4 AH2
Rhea reaction RHEA:64388

Participants:
- sn-3-O-phytanylglycerol 1-phosphate [sn-3-O-phytanylglycerol 1-phosphate(2−)]: CHEBI:152569; formula C23H47O6P, charge -2; SMILES CC(C)CCC[C@@H](C)CCC[C@@H](C)CCC[C@@H](C)CCOC[C@H](O)COP(=O)([O-])[O-]
- 4 x A [hydrogen acceptor]: CHEBI:13193; formula R, charge 0; SMILES *
- sn-3-O-(geranylgeranyl)glycerol 1-phosphate [sn-3-O-(geranylgeranyl)glycerol 1-phosphate(2−)]: CHEBI:57677; formula C23H39O6P, charge -2; SMILES CC(C)=CCC/C(C)=C/CC/C(C)=C/CC/C(C)=C/COC[C@H](O)COP(=O)([O-])[O-]
- 4 x AH2 [hydrogen donor]: CHEBI:17499; formula H2R, charge 0; SMILES [H]*[H]
Reaction SMILES (left to right): CC(C)CCC[C@@H](C)CCC[C@@H](C)CCC[C@@H](C)CCOC[C@H](O)COP(=O)([O-])[O-].*.*.*.*>>CC(C)=CCC/C(C)=C/CC/C(C)=C/CC/C(C)=C/COC[C@H](O)COP(=O)([O-])[O-].[H]*[H].[H]*[H].[H]*[H].[H]*[H]
Status: approved, chemically balanced.

Enzymes curated in Swiss-Prot (1 proteins, 1 organisms):
- Sulfolobus acidocaldarius (strain ATCC 33909 / DSM 639 / JCM 8929 / NBRC 15157 / NCIMB 11770): Saci_0986, Digeranylgeranylglycerophospholipid reductase (Q4JA33; physiological direction right-to-left; experimental; PMID:18375567)

Literature: PMID:18375567
